MNXR200183: reaction in the MetaNetX namespace

Reaction: CO2 (MNXM13) + (2E)-pent-2-enoyl-[TcsA polyketide synthase] (MNXM1562607) + NADPH (MNXM738702) = 2-carboxypentanoyl-[TcsA polyketide synthase] (MNXM1562598) + NADP(+) (MNXM5)
Mass and charge balanced.
Compounds:
- CO2 (MNXM13; chebi:16526), CO2, charge 0, SMILES O=C=O
- (2E)-pent-2-enoyl-[TcsA polyketide synthase] (MNXM1562607; metacycM:2E-Pent-2-enoyl-TcsA-PKS), C19H31N3O9PS*2, charge -1, SMILES [*]N[C@@H](COP(=O)([O-])OCC(C)(C)[C@@H](O)C(=O)NCCC(=O)NCCSC(=O)/C=C/CC)C([*])=O
- NADPH (MNXM738702; chebi:57783), C21H26N7O17P3, charge -4, SMILES NC(=O)C1=CN([C@@H]2O[C@H](COP(=O)([O-])OP(=O)([O-])OC[C@H]3O[C@@H](N4C=NC5=C4N=CN=C5N)[C@H](OP(=O)([O-])[O-])[C@@H]3O)[C@@H](O)[C@H]2O)C=CC1
- 2-carboxypentanoyl-[TcsA polyketide synthase] (MNXM1562598; metacycM:2-Carboxypentanoyl-TcsA-PKS), C20H32N3O11PS*2, charge -2, SMILES [*]N[C@@H](COP(=O)([O-])OCC(C)(C)[C@@H](O)C(=O)NCCC(=O)NCCSC(=O)C(CCC)C(=O)[O-])C([*])=O
- NADP(+) (MNXM5; chebi:58349), C21H25N7O17P3, charge -3, SMILES NC(=O)C1=CC=C[N+]([C@@H]2O[C@H](COP(=O)([O-])OP(=O)([O-])OC[C@H]3O[C@@H](N4C=NC5=C4N=CN=C5N)[C@H](OP(=O)([O-])[O-])[C@@H]3O)[C@@H](O)[C@H]2O)=C1

The same reaction in each source database:
- MetaCyc RXN-23644: (2E)-pent-2-enoyl-[TcsA polyketide synthase] + CO2 + NADPH => 2-carboxypentanoyl-[TcsA polyketide synthase] + NADP+
